Organism: Homo sapiens
Source: Wang, location

Members (6):
- KRT17, KRT18, KRT19, KRT7, KRT8, PTPN13

Category: cytoskeleton